# DONGEN_OXGEN_48H_UP

Organism: Arabidopsis thaliana
Source: PlantGSEA

Upregulated significantly within 48 hours under 1, 4 or 8% oxygen respectively as compared to 21% oxgen (p<0.05). (File S1-C PubmedID:18660497)

BACKGROUND AND AIMS: Oxygen can fall to low concentrations within plant tissues, either because of environmental factors that decrease the external oxygen concentration or because the movement of oxygen through the plant tissues cannot keep pace with the rate of oxygen consumption. Recent studies document that plants can decrease their oxygen consumption in response to relatively small changes in oxygen concentrations to avoid internal anoxia. The molecular mechanisms underlying this response have not been identified yet. The aim of this study was to use transcript and metabolite profiling to investigate the genomic response of arabidopsis roots to a mild decrease in oxygen concentrations.METHODS: Arabidopsis seedlings were grown on vertical agar plates at 21, 8, 4 and 1 % (v/v) external oxygen for 0.5, 2 and 48 h. Roots were analysed for changes in transcript levels using Affymetrix whole genome DNA microarrays, and for changes in metabolite levels using routine GC-MS based metabolite profiling. Root extension rates were monitored in parallel to investigate adaptive changes in growth.KEY RESULTS: The results show that root growth was inhibited and transcript and metabolite profiles were significantly altered in response to a moderate decrease in oxygen concentrations. Low oxygen leads to a preferential up-regulation of genes that might be important to trigger adaptive responses in the plant. A small but highly specific set of genes is induced very early in response to a moderate decrease in oxygen concentrations. Genes that were down-regulated mainly encoded proteins involved in energy-consuming processes. In line with this, root extension growth was significantly decreased which will ultimately save atP and decrease oxygen consumption. This was accompanied by a differential regulation of metabolite levels at short- and long-term incubation at low oxygen.CONCLUSIONS: The results show that there are adaptive changes in root extension involving large-scale reprogramming of gene expression and metabolism when oxygen concentration is decreased in a very narrow range.

Genes (33):
ACO1 ADH1 ASP2 AT1G59860 AT1G66620 AT1G77170 AT2G17850 AT2G47710 AT3G03270 AT3G27220 AT3G29970 AT3G55720 AT4G10270 AT4G14980 AT4G24110 AT4G33070 AT4G33560 AT4G36680 AT5G05790 AT5G10040 AT5G15120 AT5G39890 AT5G44730 CML38 ERF71
FTM1 ICL LBD41 LCR67 NIP2;1 SRO5 SUS1 SUS4

Authors: Liming Lai and Xijin Ge
Collection: Literature
